MNXR146991: S-adenosyl-L-methionine:tRNA 5-methylaminomethyl-2-thiouridine methyltransferase

Reaction: S-adenosyl-L-homocysteine (MNXM1102167) + tRNA containing 5-methylaminomethyl-2-thiouridylate (MNXM1104922) = S-adenosyl-L-methionine (MNXM1363767) + tRNA containing 5-aminomethyl-2-thiouridine (MNXM740279)
Not balanced or not checked.
Compounds:
- S-adenosyl-L-homocysteine (MNXM1102167; chebi:57856), C14H20N6O5S, charge 0, SMILES NC1=NC=NC2=C1N=CN2[C@@H]1O[C@H](CSCC[C@H]([NH3+])C(=O)[O-])[C@@H](O)[C@H]1O
- tRNA containing 5-methylaminomethyl-2-thiouridylate (MNXM1104922; seedM:cpd12598)
- S-adenosyl-L-methionine (MNXM1363767; chebi:59789), C15H23N6O5S, charge 1, SMILES C[S+](CC[C@H]([NH3+])C(=O)[O-])C[C@H]1O[C@@H](N2C=NC3=C2N=CN=C3N)[C@H](O)[C@@H]1O
- tRNA containing 5-aminomethyl-2-thiouridine (MNXM740279; seedM:cpd13372)
EC numbers: 2.1.1.61 (tRNA 5-(aminomethyl)-2-thiouridylate-methyltransferase)

The same reaction in each source database:
- ModelSEED rxn14216 (S-adenosyl-L-methionine:tRNA 5-methylaminomethyl-2-thiouridine methyltransferase; R00601; S-adenosyl-L-methionine:tRNA (5-methylaminomethyl-2-thiouridylate)-methyltransferase; S-adenosyl-L-methionine:tRNA 5-methylaminomethyl-2-thiouridinemethyltransferase; S-adenosyl-L-methionine:tRNA(5-methylaminomethyl-2-thiouridylate)-methyltransferase): S-Adenosyl-L-methionine + tRNA containing 5-aminomethyl-2-thiouridine = S-Adenosyl-homocysteine + H+ + tRNA containing 5-methylaminomethyl-2-thiouridylate
